One subsystem of iUTI89_1310, a genome-scale metabolic model of Escherichia coli UTI89: 228 reactions and 180 genes (part 2 of 2).

110. Protoporphyrinogen oxidase (aerobic), EC 1.3.3.4
   1.5 O2 + Protoporphyrinogen IX -> 3 H2O + Protoporphyrin  (cytosol)
   Genes: hemG

111. Protoporphyrinogen oxidase (anaerobic), EC 1.3.3.4
   3 Fumarate + Protoporphyrinogen IX -> Protoporphyrin + 3 Succinate  (cytosol)
   Genes: hemG

112. Oxygen Independent coproporphyrinogen-III oxidase, EC 1.3.98.3, 1.3.99.22
   2 S-Adenosyl-L-methionine + Coproporphyrinogen III -> 2 CO2 + 2 5'-Deoxyadenosine + 2 L-Methionine + Protoporphyrinogen IX  (cytosol)
   Genes: hemN

113. O-Phospho-4-hydroxy-L-threonine:2-oxoglutarate aminotransferase, EC 2.6.1.52
   L-Glutamate + 2-Oxo-3-hydroxy-4-phosphobutanoate <-> 2-Oxoglutarate + O-Phospho-4-hydroxy-L-threonine  (cytosol)
   Genes: serC

114. 2-succinyl-5-enolpyruvyl-6-hydroxy-3-cyclohexene-1-carboxylate synthase, EC 2.2.1.9
   2-Oxoglutarate + H+ + Isochorismate -> 2-succinyl-5-enolpyruvyl-6-hydroxy-3-cyclohexene-1-carboxylate + CO2  (cytosol)
   Genes: menD

115. 2-succinyl-6-hydroxy-2,4-cyclohexadiene 1-carboxylate synthase, EC 4.2.99.20
   2-succinyl-5-enolpyruvyl-6-hydroxy-3-cyclohexene-1-carboxylate -> 2-Succinyl-6-hydroxy-2,4-cyclohexadiene-1-carboxylate + Pyruvate  (cytosol)
   Genes: yfbB

116. O-succinylbenzoate-CoA synthase, EC 4.2.1.113
   2-Succinyl-6-hydroxy-2,4-cyclohexadiene-1-carboxylate -> H2O + O-Succinylbenzoate  (cytosol)
   Genes: menC

117. O-succinylbenzoate-CoA ligase, EC 6.2.1.26
   ATP + CoA + O-Succinylbenzoate -> AMP + Diphosphate + O-Succinylbenzoyl-CoA  (cytosol)
   Genes: menE

118. 1,4-dihydroxy-2-napthoyl-CoA synthase
   H+ + O-Succinylbenzoyl-CoA -> 1,4-dihydroxy-2-napthoyl-CoA + H2O  (cytosol)
   Genes: menB

119. 1,4-dihydroxy-2-napthoyl-CoA thioesterase
   1,4-dihydroxy-2-napthoyl-CoA + H2O -> CoA + 1,4-Dihydroxy-2-naphthoate + H+  (cytosol)
   Genes: ybgC

120. Naphthoate synthase, EC 4.1.3.36
   O-Succinylbenzoyl-CoA -> CoA + 1,4-Dihydroxy-2-naphthoate  (cytosol)
   Genes: menB

121. 4-Hydroxy-L-threonine synthase, EC 4.2.3.1
   H2O + O-Phospho-4-hydroxy-L-threonine -> 4-Hydroxy-L-threonine + Phosphate  (cytosol)
   Genes: thrC

122. 4-Hydroxy-L-threonine kinase, EC 2.7.1
   4-Hydroxy-L-threonine + ATP -> ADP + H+ + O-Phospho-4-hydroxy-L-threonine  (cytosol)
   Genes: thrB

123. 4-amino-2-methyl-5-phosphomethylpyrimidine synthetase
   5-amino-1-(5-phospho-D-ribosyl)imidazole + H2O + NAD+ -> 4-Amino-2-methyl-5-phosphomethylpyrimidine + 2 Formate + 3 H+ + NADH  (cytosol)
   Genes: thiC

124. Phosphomethylpyrimidine kinase, EC 2.7.4.7
   4-Amino-2-methyl-5-phosphomethylpyrimidine + ATP -> 2-Methyl-4-amino-5-hydroxymethylpyrimidine diphosphate + ADP  (cytosol)
   Genes: thiD

125. 2-Methyl-4-amino-5-hydroxymethylpyrimidine diphosphatase
   2-Methyl-4-amino-5-hydroxymethylpyrimidine diphosphate + H2O -> 4-Amino-2-methyl-5-phosphomethylpyrimidine + H+ + Phosphate  (cytosol)
   Genes: cof or ymfB

126. Aspartate 1-decarboxylase, EC 4.1.1.15, 4.1.1.11
   L-Aspartate + H+ -> Beta-Alanine + CO2  (cytosol)
   Genes: panD

127. Pantothenate synthase, EC 6.3.2.1
   Beta-Alanine + ATP + (R)-Pantoate -> AMP + H+ + (R)-Pantothenate + Diphosphate  (cytosol)
   Genes: panC

128. Pantothenate kinase, EC 2.7.1.33
   ATP + (R)-Pantothenate -> D-4'-Phosphopantothenate + ADP + H+  (cytosol)
   Genes: coaA

129. Phosphopantothenate-cysteine ligase, EC 6.3.2.5
   D-4'-Phosphopantothenate + CTP + L-Cysteine -> N-((R)-4-Phosphopantothenoyl)-L-cysteine + CMP + H+ + Diphosphate  (cytosol)
   Genes: dfp

130. Phosphopantothenoylcysteine decarboxylase, EC 4.1.1.36
   N-((R)-4-Phosphopantothenoyl)-L-cysteine + H+ -> CO2 + Pantetheine 4'-phosphate  (cytosol)
   Genes: dfp

131. Pantetheine-phosphate adenylyltransferase, EC 2.7.7.3
   ATP + H+ + Pantetheine 4'-phosphate -> Dephospho-CoA + Diphosphate  (cytosol)
   Genes: kdtB

132. Dephospho-CoA kinase, EC 2.7.1.24
   ATP + Dephospho-CoA -> ADP + CoA + H+  (cytosol)
   Genes: coaE

133. Triphosphoribosyl-dephospho-CoA synthase, EC 2.4.2.52
   ATP + Dephospho-CoA -> 2'-(5''-triphosphoribosyl)-3'-dephospho-CoA + Adenine  (cytosol)
   Genes: citG

134. L-aspartate oxidase
   L-Aspartate + Ubiquinone-8 -> H+ + Iminoaspartate + Ubiquinol-8  (cytosol)
   Genes: nadB

135. Quinolinate synthase, EC 2.5.1.72
   Dihydroxyacetone phosphate + Iminoaspartate -> 2 H2O + Phosphate + Quinolinate  (cytosol)
   Genes: nadA

136. Nicotinate-nucleotide diphosphorylase (carboxylating), EC 2.4.2.19
   2 H+ + 5-Phospho-alpha-D-ribose 1-diphosphate + Quinolinate -> CO2 + Nicotinate D-ribonucleotide + Diphosphate  (cytosol)
   Genes: nadC

137. Nicotinate-nucleotide dimethylbenzimidazole phosphoribosyltransferase, EC 2.4.2.21
   5,6-Dimethylbenzimidazole + Nicotinate D-ribonucleotide -> N1-(5-Phospho-alpha-D-ribosyl)-5,6-dimethylbenzimidazole + H+ + Nicotinate  (cytosol)
   Genes: cobT

138. Alpha-ribazole 5-phosphate phosphatase, EC 3.1.3.73
   N1-(5-Phospho-alpha-D-ribosyl)-5,6-dimethylbenzimidazole + H2O -> Phosphate + N1-(alpha-D-ribosyl)-5,6-dimethylbenzimidazole  (cytosol)
   Genes: phpB

139. Adenosylcobalamin 5'-phosphate synthase, EC 2.7.8.26
   Adenosine-GDP-cobinamide + N1-(alpha-D-ribosyl)-5,6-dimethylbenzimidazole -> Adenosylcobalamin + GMP + H+  (cytosol)
   Genes: cobS

140. Cob(I)alamin adenosyltransferase, EC 2.5.1.17
   ATP + Cob(I)alamin + H+ <-> Adenosylcobalamin + Inorganic triphosphate  (cytosol)
   Genes: btuR

141. Cobinamide adenyltransferase, EC 2.5.1.17
   ATP + Cobinamide + H+ <-> Adenosyl cobinamide + Inorganic triphosphate  (cytosol)
   Genes: btuR

142. Adenosyl cobinamide kinase, EC 2.7.1.156
   Adenosyl cobinamide + ATP -> Adenosyl cobinamide phosphate + ADP + H+  (cytosol)
   Genes: cobU

143. Adenosyl cobinamide phosphate guanyltransferase, EC 2.7.7.62
   Adenosyl cobinamide phosphate + GTP + H+ -> Adenosine-GDP-cobinamide + Diphosphate  (cytosol)
   Genes: cobU

144. Adenosylcobalamin phosphate synthase
   N1-(5-Phospho-alpha-D-ribosyl)-5,6-dimethylbenzimidazole + Adenosine-GDP-cobinamide -> Adenosylcobalamin-phosphate + GMP + H+  (cytosol)
   Genes: cobS

145. Adenosylcobalamin phosphate phosphatase
   Adenosylcobalamin-phosphate [cytosol] + H2O [periplasm] -> Adenosylcobalamin [cytosol] + Phosphate [periplasm]
   Genes: phpB

146. Nicotinic acid mononucleotide pyrophosphorylase, EC 6.3.4.21
   ATP + H2O + Nicotinate + 5-Phospho-alpha-D-ribose 1-diphosphate -> ADP + Nicotinate D-ribonucleotide + Phosphate + Diphosphate  (cytosol)
   Genes: pncB

147. L-aspartate oxidase
   L-Aspartate + Menaquinone 8 -> H+ + Iminoaspartate + Menaquinol 8  (cytosol)
   Genes: nadB

148. L-aspartate oxidase, EC 1.5.99
   L-Aspartate + Fumarate -> H+ + Iminoaspartate + Succinate  (cytosol)
   Genes: nadB

149. L-aspartate oxidase, EC 1.4.3.16
   L-Aspartate + O2 -> Hydrogen peroxide + H+ + Iminoaspartate  (cytosol)
   Genes: nadB

150. Chorismate pyruvate lyase, EC 4.1.3.40
   Chorismate -> 4-Hydroxybenzoate + Pyruvate  (cytosol)
   Genes: ubiC

151. 3,4-Dihydroxy-2-butanone-4-phosphate synthase, EC 4.1.99.12
   D-Ribulose 5-phosphate -> 3,4-dihydroxy-2-butanone 4-phosphate + Formate + H+  (cytosol)
   Genes: ribB

152. Riboflavin synthase, EC 2.5.1.9, 2.5.1.78
   4-(1-D-Ribitylamino)-5-aminouracil + 3,4-dihydroxy-2-butanone 4-phosphate -> 6,7-Dimethyl-8-(1-D-ribityl)lumazine + 2 H2O + Phosphate  (cytosol)
   Genes: ribC

153. Riboflavin synthase, EC 2.5.1.9
   2 6,7-Dimethyl-8-(1-D-ribityl)lumazine -> 4-(1-D-Ribitylamino)-5-aminouracil + Riboflavin  (cytosol)
   Genes: ribH

154. Flavin reductase, EC 1.5.1.41, 1.5.1.30
   H+ + NADPH + Riboflavin -> NADP+ + Reduced riboflavin  (cytosol)
   Genes: fre or (cysI and cysJ)

155. Flavin reductase (NAD), EC 1.5.1.41, 1.5.1.36
   H+ + NADH + Riboflavin -> NAD+ + Reduced riboflavin  (cytosol)
   Genes: fre

156. Riboflavin kinase, EC 2.7.1.26
   ATP + Riboflavin -> ADP + FMN + H+  (cytosol)
   Genes: ribF

157. FMN adenylyltransferase, EC 2.7.7.2
   ATP + FMN + H+ -> FAD + Diphosphate  (cytosol)
   Genes: ribF

158. FMN reductase, EC 1.5.1.41, 1.5.1.42, 1.5.1.36, 1.5.1.39, 1.5.1.-
   FMN + H+ + NADH -> Reduced FMN + NAD+  (cytosol)
   Genes: ycbP or fre

159. FMN reductase, EC 1.5.1.38, 1.5.1.39, 1.5.1.-
   FMN + H+ + NADPH -> Reduced FMN + NADP+  (cytosol)
   Genes: fre or ycbP or (cysI and cysJ)

160. 2,3-dihydroxybenzoylserine hydrolase
   2,3-dihydroxybenzoylserine + H2O -> 2,3-Dihydroxybenzoate + L-Serine  (cytosol)

161. 2,3-dihydro-2,3-dihydroxybenzoate dehydrogenase, EC 1.3.1.28
   2,3-Dihydro-2,3-dihydroxybenzoate + NAD+ <-> 2,3-Dihydroxybenzoate + H+ + NADH  (cytosol)
   Genes: entA

162. 2,3-dihydroxybenzoate adenylate synthase, EC 2.7.7.58
   2,3-Dihydroxybenzoate + ATP + H+ -> (2,3-Dihydroxybenzoyl)adenylate + Diphosphate  (cytosol)
   Genes: entE

163. Enterochelin synthase
   3 (2,3-Dihydroxybenzoyl)adenylate + 3 L-seryl-AMP -> 6 AMP + Enterochelin + 9 H+  (cytosol)
   Genes: entD

164. (L-seryl)adenylate synthase
   ATP + H+ + L-Serine <-> Diphosphate + L-seryl-AMP  (cytosol)
   Genes: entF

165. Cyclic pyranopterin monophosphate synthase, EC 4.1.99.18
   GTP + H2O -> Cyclic pyranopterin monophosphate + Diphosphate  (cytosol)
   Genes: moaA and moaC

166. 1-Deoxy-D-xylulose kinase, EC 2.7.1
   ATP + 1-deoxy-D-xylulose -> ADP + 1-deoxy-D-xylulose 5-phosphate + H+  (cytosol)
   Genes: xylB

167. Erythrose 4-phosphate dehydrogenase, EC 1.2.1.72
   D-Erythrose 4-phosphate + H2O + NAD+ <-> 4-Phospho-D-erythronate + 2 H+ + NADH  (cytosol)
   Genes: epd or gapA

168. Erythronate 4-phosphate (4per) dehydrogenase, EC 1.1.1.290
   4-Phospho-D-erythronate + NAD+ <-> H+ + NADH + 2-Oxo-3-hydroxy-4-phosphobutanoate  (cytosol)
   Genes: pdxB

169. FAD reductase, EC 1.5.1.37, 1.5.1.36, 1.5.1.45
   FAD + H+ + NADH -> FADH2 + NAD+  (cytosol)
   Genes: fre

170. FAD reductase, EC 1.5.1.45, 1.5.1.30
   FAD + H+ + NADPH -> FADH2 + NADP+  (cytosol)
   Genes: cysI and cysJ

171. GDP diphosphokinase, EC 2.7.6.5
   ATP + GDP -> AMP + H+ + Guanosine 3',5'-bis(diphosphate)  (cytosol)
   Genes: relA or spoT

172. Guanosine-3',5'-bis(diphosphate) 3'-diphosphatase, EC 3.1.7.2
   H2O + Guanosine 3',5'-bis(diphosphate) -> GDP + Diphosphate  (cytosol)
   Genes: spoT

173. Glutathione hydralase (periplasmic), EC 3.4.19.13
   Reduced glutathione + H2O -> Cys Gly + L-Glutamate  (periplasm)
   Genes: ggt

174. GTP cyclohydrolase I, EC 3.5.4.16
   GTP + H2O -> 2-Amino-4-hydroxy-6-(erythro-1,2,3-trihydroxypropyl)dihydropteridine triphosphate + Formate + H+  (cytosol)
   Genes: folE

175. Dihydroneopterin triphosphate pyrophosphatase, EC 3.6.1.67
   2-Amino-4-hydroxy-6-(erythro-1,2,3-trihydroxypropyl)dihydropteridine triphosphate + H2O -> Dihydroneopterin monophosphate + H+ + Diphosphate  (cytosol)
   Genes: mutT or ntpA

176. Dihydroneopterin monophosphate dephosphorylase, EC 3.6.1.-
   Dihydroneopterin monophosphate + H2O -> Dihydroneopterin + Phosphate  (cytosol)

177. Dihydroneopterin aldolase reversible, EC 4.1.2.25
   Dihydroneopterin <-> 6-hydroxymethyl dihydropterin + Glycolaldehyde  (cytosol)
   Genes: ygiG

178. 6-hydroxymethyl-dihydropterin pyrophosphokinase, EC 2.7.6.3
   6-hydroxymethyl dihydropterin + ATP -> 6-hydroxymethyl-dihydropterin pyrophosphate + AMP + H+  (cytosol)
   Genes: folK

179. Dihydroneopterin epimerase
   Dihydroneopterin <-> Dihydromonapterin  (cytosol)
   Genes: ygiG

180. Dihydromonapterin reductase
   Dihydromonapterin + H+ + NADPH -> NADP+ + Tetrahydromonapterin  (cytosol)
   Genes: ydgB

181. Dihydroneopterin triphosphate 2'-epimerase, EC 5.1.99.
   2-Amino-4-hydroxy-6-(erythro-1,2,3-trihydroxypropyl)dihydropteridine triphosphate <-> Dihydromonapterin-triphosphate  (cytosol)
   Genes: folX

182. 6-carboxy-5,6,7,8-tetrahydropterin synthase, EC 4.1.2.50
   2-Amino-4-hydroxy-6-(erythro-1,2,3-trihydroxypropyl)dihydropteridine triphosphate + H2O -> Acetaldehyde + 6-carboxy-5,6,7,8-tetrahydropterin + H+ + Inorganic triphosphate  (cytosol)
   Genes: ygcM

183. 7-deaza-7-carboxyguanine synthase, EC 4.3.99.3
   6-carboxy-5,6,7,8-tetrahydropterin + H+ -> 7-deaza-7-carboxyguanine + Ammonium  (cytosol)

184. 7-cyano-7-carbaguanine synthase, EC 6.3.4.20
   ATP + 7-deaza-7-carboxyguanine + Ammonium -> ADP + H2O + H+ + Phosphate + 7-cyano-7-carbaguanine  (cytosol)
   Genes: ybaX

185. 7-cyano-7-deazaguanine reductase, EC 1.7.1.13
   3 H+ + 2 NADPH + 7-cyano-7-carbaguanine -> 2 NADP+ + 7-aminomethyl-7-deazaguanine  (cytosol)
   Genes: yqcD

186. GTP cyclohydrolase II (25drapp), EC 3.5.4.25
   GTP + 3 H2O -> 2,5-Diamino-6-(ribosylamino)-4-(3H)-pyrimidinone 5'-phosphate + Formate + 2 H+ + Diphosphate  (cytosol)
   Genes: ribA

187. Diaminohydroxyphosphoribosylaminopryrimidine deaminase (25drapp), EC 3.5.4.26
   2,5-Diamino-6-(ribosylamino)-4-(3H)-pyrimidinone 5'-phosphate + H2O + H+ -> 5-Amino-6-(5'-phosphoribosylamino)uracil + Ammonium  (cytosol)
   Genes: ribD

188. 5-amino-6-(5-phosphoribosylamino)uracil reductase, EC 1.1.1.193
   5-Amino-6-(5'-phosphoribosylamino)uracil + H+ + NADPH -> 5-Amino-6-(5'-phosphoribitylamino)uracil + NADP+  (cytosol)
   Genes: ribD

189. Pyrimidine phosphatase, EC 3.1.3.104, 3.1.3.-
   5-Amino-6-(5'-phosphoribitylamino)uracil + H2O -> 4-(1-D-Ribitylamino)-5-aminouracil + Phosphate  (cytosol)

190. GTP diphosphokinase, EC 2.7.6.5
   ATP + GTP -> AMP + Guanosine 3'-diphosphate 5'-triphosphate + H+  (cytosol)
   Genes: relA

191. Guanosine 3'-diphosphate 5'-triphosphate 3'-diphosphatase, EC 3.1.7.2
   Guanosine 3'-diphosphate 5'-triphosphate + H2O -> GTP + Diphosphate  (cytosol)
   Genes: spoT

192. Guanosine-5'-triphosphate,3'-diphosphate diphosphatase, EC 3.6.1.40, 3.6.1.11
   Guanosine 3'-diphosphate 5'-triphosphate + H2O -> H+ + Phosphate + Guanosine 3',5'-bis(diphosphate)  (cytosol)
   Genes: gppA

193. Hydroxymethylpyrimidine kinase (ATP), EC 2.7.1.49
   4-Amino-5-hydroxymethyl-2-methylpyrimidine + ATP -> 4-Amino-2-methyl-5-phosphomethylpyrimidine + ADP + H+  (cytosol)
   Genes: thiD or pdxK

194. Hydroxyethylthiazole kinase, EC 2.7.1.50
   4-Methyl-5-(2-hydroxyethyl)-thiazole + ATP -> 4-Methyl-5-(2-phosphoethyl)-thiazole + ADP + H+  (cytosol)
   Genes: thiM

195. Isochorismate synthase, EC 5.4.4.2
   Chorismate <-> Isochorismate  (cytosol)
   Genes: menF

196. Isochorismatase, EC 3.3.2.1
   H2O + Isochorismate -> 2,3-Dihydro-2,3-dihydroxybenzoate + Pyruvate  (cytosol)
   Genes: entB

197. Isochorismate synthase, EC 5.4.4.2
   Chorismate -> Isochorismate  (cytosol)
   Genes: entC

198. Lipoate-ATP adenylate transferase, EC 6.3.1.20, 2.7.7.63
   ATP + Lipoate -> Lipoyl-AMP + Diphosphate  (cytosol)
   Genes: lplA

199. Lipoyl-adenylate protein ligase
   Lipoyl-AMP -> AMP + Lipoate (protein bound)  (cytosol)
   Genes: lplA

200. Lipoyl(octanoyl) transferase
   H+ + Octanoyl-ACP (n-C8:0ACP) -> Acyl carrier protein + Octanoate (protein bound)  (cytosol)
   Genes: lipB

201. Malonyl-CoA methyltransferase
   S-Adenosyl-L-methionine + Malonyl CoA -> S-Adenosyl-L-homocysteine + Malonyl-CoA methyl ester  (cytosol)
   Genes: bioC

202. 3-Oxo-glutaryl-[ACP] methyl ester synthase
   H+ + Malonyl-[acyl-carrier protein] + Malonyl-CoA methyl ester -> CO2 + CoA + 3-Oxo-glutaryl-[acyl-carrier protein] methyl ester  (cytosol)
   Genes: fabH

203. 3-Oxo-glutaryl-[ACP] methyl ester reductase
   H+ + NADPH + 3-Oxo-glutaryl-[acyl-carrier protein] methyl ester -> 3-Hydroxyglutaryl-[acyl-carrier protein] methyl ester + NADP+  (cytosol)
   Genes: fabG

204. 3-Oxo-glutaryl-[ACP] methyl ester dehydratase, EC 4.2.1.59
   3-Hydroxyglutaryl-[acyl-carrier protein] methyl ester -> Enoylglutaryl-[acyl-carrier protein] methyl ester + H2O  (cytosol)
   Genes: fabZ

205. Enoylglutaryl-[ACP] methyl ester reductase, EC 1.3.1.10
   Enoylglutaryl-[acyl-carrier protein] methyl ester + H+ + NADPH -> Glutaryl-[acyl-carrier protein] methyl ester + NADP+  (cytosol)
   Genes: fabI

206. 3-Oxo-pimeloyl-[ACP] methyl ester synthase
   Glutaryl-[acyl-carrier protein] methyl ester + H+ + Malonyl-[acyl-carrier protein] -> Acyl carrier protein + CO2 + 3-Oxo-pimeloyl-[acyl-carrier protein] methyl ester  (cytosol)
   Genes: fabB

207. 3-Oxo-pimeloyl-[ACP] methyl ester reductase
   H+ + NADPH + 3-Oxo-pimeloyl-[acyl-carrier protein] methyl ester -> 3-Hydroxypimeloyl-[acyl-carrier protein] methyl ester + NADP+  (cytosol)
   Genes: fabG

208. 3-Oxo-pimeloyl-[ACP] methyl ester dehydratase, EC 4.2.1.59
   3-Hydroxypimeloyl-[acyl-carrier protein] methyl ester -> Enoylpimeloyl-[acyl-carrier protein] methyl ester + H2O  (cytosol)
   Genes: fabZ

209. Enoylpimeloyl-[ACP] methyl ester reductase, EC 1.3.1.10
   Enoylpimeloyl-[acyl-carrier protein] methyl ester + H+ + NADPH -> NADP+ + Pimeloyl-[acyl-carrier protein] methyl ester  (cytosol)
   Genes: fabI

210. Pimeloyl-[ACP] methyl ester esterase, EC 3.1.1.85
   H2O + Pimeloyl-[acyl-carrier protein] methyl ester -> Methanol + Pimeloyl-[acyl-carrier protein]  (cytosol)
   Genes: bioH

211. 3-methyl-2-oxobutanoate hydroxymethyltransferase, EC 2.1.2.11
   3-Methyl-2-oxobutanoate + H2O + 5,10-Methylenetetrahydrofolate -> 2-Dehydropantoate + 5,6,7,8-Tetrahydrofolate  (cytosol)
   Genes: panB

212. 2-dehydropantoate 2-reductase, EC 1.1.1.169
   2-Dehydropantoate + H+ + NADPH -> NADP+ + (R)-Pantoate  (cytosol)
   Genes: apbA or ilvC

213. NAD diphosphatase, EC 3.6.1.22, 3.6.1.9
   H2O + NAD+ -> AMP + 2 H+ + NMN  (cytosol)
   Genes: nudC or lig

214. Nicotinamide-nucleotide adenylyltransferase, EC 2.7.7.18, 2.7.7.1
   ATP + H+ + NMN -> NAD+ + Diphosphate  (cytosol)
   Genes: nadR or ybeN

215. Nicotinamide-nucleotide amidase, EC 3.5.1.42
   H2O + NMN -> Ammonium + Nicotinate D-ribonucleotide  (cytosol)

216. NMN nucleosidase, EC 3.2.2.14
   H2O + NMN -> H+ + Nicotinamide + Alpha-D-Ribose 5-phosphate  (cytosol)

217. Nicotinamidase, EC 3.5.1.19
   H2O + Nicotinamide -> Nicotinate + Ammonium  (cytosol)
   Genes: ydjB

218. NAD kinase, EC 2.7.1.23
   ATP + NAD+ -> ADP + H+ + NADP+  (cytosol)
   Genes: yfjB

219. NAD nucleosidase, EC 3.5.1.-, 3.2.2.5, 3.2.2.6
   H2O + NAD+ -> ADPribose + H+ + Nicotinamide  (cytosol)

220. NADP phosphatase, EC 3.1.3.2, 3.1.3.-, 3.1.3.1
   H2O + NADP+ -> NAD+ + Phosphate  (cytosol)

221. NAD synthase (nh3), EC 6.3.5.1, 6.3.1.5
   ATP + Deamino-NAD+ + Ammonium -> AMP + H+ + NAD+ + Diphosphate  (cytosol)
   Genes: nadE

222. Octanoate non-lipoylated apo domain ligase
   ATP + H+ + Octanoate (n-C8:0) -> AMP + Octanoate (protein bound) + Diphosphate  (cytosol)
   Genes: lplA

223. Thiamine kinase, EC 2.7.1.89
   ATP + Thiamin -> ADP + H+ + Thiamin monophosphate  (cytosol)
   Genes: ycfN

224. Tyrosine lyase, EC 4.1.99.19
   S-Adenosyl-L-methionine + NADPH + L-Tyrosine -> P-Cresol + 5'-Deoxyadenosine + Dehydroglycine + H+ + L-Methionine + NADP+  (cytosol)
   Genes: thiG

225. Biotin sulfoxide reductase
   D-biotin d-sulfoxide + H+ + NADH -> Biotin + H2O + NAD+  (cytosol)
   Genes: bisC

226. Biotin sulfoxide reductase, EC 1.-.-.-
   D-biotin d-sulfoxide + H+ + NADPH -> Biotin + H2O + NADP+  (cytosol)
   Genes: bisC

227. Nmn hydrolysis, EC 3.1.3.5, 3.1.3.-
   H2O + NMN -> Phosphate + N Ribosylnicotinamide  (extracellular space)
   Genes: ygcM

228. Ribosylnicotinamide kinase, EC 2.7.1.22
   ATP + N Ribosylnicotinamide -> ADP + H+ + NMN  (cytosol)
   Genes: nadR

Subsystem: Cofactor and Prosthetic Group Biosynthesis